Pathway figure: Inflammation induces B cell activation
Paper: Toll-Like Receptors and Cancer: MYD88 Mutation and Inflammation. James Q. Wang, et al. Front Immunol. 2014;5:367. PMC4116802, F2
Candidate Homo sapiens genes, from OCR of the figure and alias matching: BCR, MYD88, STAT3

Caption: Inflammation induces B cell activation. TLR activation by nucleic acid–protein complexes derived from inflammation and MYD88 mutation B cell antigen receptor (BCR) delivers nucleic acids–protein complexes to TLR-containing endosomes, where MYD88 initiates the activation of intracellular signaling pathways, such as NFκB. Intriguingly, oncogenic MYD88 mutations require intact TLR apparatuses to recognize nucleic acids. One of the potential sources for TLR ligands is nucleic acid–protein complexes derived from inflammation and chronic infection. A subset of ABC-DLBCL shows constitutively activation of JAK-STAT3 pathway, presumably due to autocrine stimulation by IL-6 and IL-10. The activation of cytokine receptor signaling can also be induced by inflammatory cytokines in the milieu of inflammation and chronic infection.
